UFM1: innate immunity interactions
Curated in InnateDB. Organism: Homo sapiens.

- UFM1 interacts with ELAVL1 (physical association; UFM1 rna). anti bait coimmunoprecipitation, epithelial cell, cervical cancer cell line, PMID 19322201
- UFM1 interacts with POLR2F (transcriptional regulation; UFM1 dna). chromatin immunoprecipitation assay, lymphocyte, Burkitt lymphoma cell line, PMID 23994473